EC 2.1.1.79: cyclopropane-fatty-acyl-phospholipid synthase (BRENDA) (part 2 of 2)
Reaction: S-adenosyl-L-methionine + phospholipid olefinic fatty acid = S-adenosyl-L-homocysteine + phospholipid cyclopropane fatty acid

Expression:
- up-regulated (CPS gene transcript levels increase with seed development); Gossypium hirsutum [Yu 2011]
- up-regulated (cfa transcription is strongly induced by neutral acetate, whereas 250 mM acetate is stimulatory no chloride concentration over this range activates transcription, cfa P2 promoter is not stimulated by acetate when transcribed by sigma70); Escherichia coli [Rosenthal 2008]
- up-regulated (enzyme expression is promoted by acid pH and high osmolarity); Brucella abortus [Palacios-Chaves 2012]
- up-regulated (the enzyme is preferentially expressed during the proliferative stage of Leishmania mexicana); Leishmania mexicana [Xu 2018]
- up-regulated (the level of cfa transcripts increases when cells are harvested in stationary phase and when cells are grown in the presence of ethanol or at low pH); Oenococcus oeni [Grandvalet 2008]

Localisation:
- cytoplasm; Escherichia coli, Leishmania mexicana [Grogan 1984, Xu 2018]
- endoplasmic reticulum; Leishmania mexicana [Xu 2018]
- endoplasmic reticulum (during the early log phase of extracellular growth, the enzyme shows partial localisation to the endoplasmic reticulum); Leishmania infantum [Oyola 2012]
- membrane; Sterculia foetida [Bao 2003]
- membrane (loosely associated with the inner membrane); Escherichia coli [Taylor 1979]
- microsome; Sterculia foetida [Bao 2003]
- plasma membrane; Leishmania mexicana [Xu 2018]

Source tissue:
- no activity in leaves; Sterculia foetida [Bao 2003]
- cell culture (increase in expression of CFA synthase at early stationary phase is due to the alternative sigma factor RpoS); Salmonella enterica [Kim 2005]
- flower (isoform CPS3 shows highest transcription in leaf and flower); Gossypium hirsutum [Yu 2011]
- leaf (isoform CPS3 shows highest transcription in leaf and flower); Gossypium hirsutum [Yu 2011]
- promastigote; Leishmania infantum, Leishmania mexicana [Oyola 2012, Xu 2018]
- root (isoforms CPS1, 2 and 3 show high, intermediate and low levels, respectively, of transcripts in root); Gossypium hirsutum [Yu 2011]
- seed; Sterculia foetida [Bao 2002]
- seed (developing); Sterculia foetida [Bao 2003]
- seed (isoforms CPS1 and 2 are both expressed at low levels in seeds); Gossypium hirsutum [Yu 2011]
- stem (isoforms CPS1, 2 and 3 show high, intermediate and low levels, respectively, of transcripts in stem); Gossypium hirsutum [Yu 2011]

Variants:
- C139S (15% of wild-type activity); Escherichia coli [Courtois 2004]
- C139S (mutant retains 31% of the activity of the wild-type enzyme. While addition of free bicarbonate has almost no effect on the wild-type enzyme activity, the mutants enzyme is rescued by the addition of free bicarbonate. Catalytic efficiencies of the rescued mutant is 85% of wild-type activity); Escherichia coli [Courtois 2005]
- C176S (150% of wild-type activity); Escherichia coli [Courtois 2004]
- C354S (63% of wild-type activity); Escherichia coli [Courtois 2004]
- E239A (catalytic efficiency is 0.2% of wild-type value); Escherichia coli [Courtois 2005]
- E239A (mutant shows 0.57% of wild-type activity); Escherichia coli [Iwig 2005]
- E239D (mutant shows 0.96% of wild-type activity); Escherichia coli [Iwig 2005]
- E239Q (catalytic efficiency is less than 0.02% of wild-type value); Escherichia coli [Courtois 2005]
- G236E (active site mutant, replacing the strictly conserved G236 by a glutamate residue, which corresponds to E146 of the homologous mycolic acid methyltransferase. Mutant has less than 1% of the in vitro activity of the wild-type enzyme and leads to the formation of cyclopropanated fatty acid methyl esters and of new C17 methyl-branched unsaturated fatty acid methyl esters. The double bond of the latters is located at different positions 8, 9 or 10, and the methyl group at position 10 or 9. The reaction catalyzed by G236E mutant thus starts by the methylation of the unsaturated acyl chain at position 10 or 9 yielding a carbocation at position 9 or 10 respectively. It follows then two competing steps, a normal cyclopropanation or hydride shift/elimination events giving different combinations of alkenes); Escherichia coli [E 2013]
- G236E (the mutant has less than 1% of the in vitro activity of the wild type enzyme. The reaction catalyzed by this G236E mutant starts by the methylation of the unsaturated acyl chain at position 10 or 9 yielding a carbocation at position 9 or 10 respectively); Escherichia coli [E 2013]
- H266A (catalytic efficiency is 5.3% of wild-type value. While addition of free bicarbonate has almost no effect on the wild-type enzyme activity, the mutants enzyme is rescued by the addition of free bicarbonate. Catalytic efficiencies of the rescued mutant is 16% of wild-type activity); Escherichia coli [Courtois 2005]
- H266A (mutant shows 2.1% of wild-type activity); Escherichia coli [Iwig 2005]
- I733T (the CPS2 mutant expresses only trace amounts of cyclopropane); Gossypium hirsutum [Yu 2011]
- Y317F (catalytic efficiency is 0.7% of wild-type value. While addition of free bicarbonate has almost no effect on the wild-type enzyme activity, the mutants enzyme is rescued by the addition of free bicarbonate. Catalytic efficiencies of the rescued mutant is 14% of wild-type activity); Escherichia coli [Courtois 2005]
- Y317F (mutant shows 0.45% of wild-type activity); Escherichia coli [Iwig 2005]

Subunits:
- x * 43913, calculation from nucleotide sequence; Escherichia coli [Wang 1992]
- x * 45000, SDS-PAGE; Oenococcus oeni [To 2015]
- x * 45400, calculated from amino acid sequence; Helicobacter pylori [Jiang 2019]
- x * 46000, SDS-PAGE; Lactobacillus acidophilus [Ma 2019]
- x * 55000, calculated from amino acid sequence; Leishmania infantum [Oyola 2012]
- x * 55700, calculated from amino acid sequence; Leishmania mexicana [Xu 2018]
- x * 56000, SDS-PAGE; Leishmania mexicana [Xu 2018]
- x * 80000-100000, SDS-PAGE; Escherichia coli [Taylor 1981]
- x * 98000, calculation from nucleotide sequence; Sterculia foetida [Bao 2003]
- monomer (1 * 90000, SDS-PAGE); Escherichia coli [Taylor 1979]

Molecular weight:
- 43913 Da (x * 43913, calculation from nucleotide sequence); Escherichia coli [Wang 1992]
- 45000 Da (x * 45000, SDS-PAGE); Oenococcus oeni [To 2015]
- 55000 Da (x * 55000, calculated from amino acid sequence); Leishmania infantum [Oyola 2012]
- 90000 Da (equilibrium sedimentation, gel filtration); Escherichia coli [Taylor 1979]
- 98000 Da (x * 98000, calculation from nucleotide sequence); Sterculia foetida [Bao 2003]

pH optimum:
- 5.6; Oenococcus oeni [To 2015]
- 7; Serratia marcescens, Sterculia foetida [Zalkin 1963, Bao 2002]
- 7.4 (assay at); Escherichia coli [Guianvarch 2008]
- 7.5; Escherichia coli [Courtois 2004]

pH range:
- 5.5-8.5 (about 50% of activity maximum at pH 5.5 and 8.5); Serratia marcescens [Zalkin 1963]

Temperature optimum:
- 36 °C; Oenococcus oeni [To 2015]
- 37 °C (assay at); Escherichia coli [Guianvarch 2008]

Thermal stability:
- 37 °C (30 min, complete loss of activity in absence of lipid); Escherichia coli [Taylor 1981]

Stability:
- sorbitol monolaurate ester stabilizes; Escherichia coli [Taylor 1981]
- sorbitol monooleate ester stabilizes; Escherichia coli [Taylor 1981]
- the enzyme is a short-lived protein in vivo and its degradation is dependent on expression of the heat shock regulon; Escherichia coli [Chang 2000]

Storage:
- -20°C, in presence of phospholipid, stable for 2 months; Escherichia coli [Wang 1992]
- -20°C, pH 7.4, 20 mM phosphate buffer, 50% v/v glycerol, best storage conditions; Escherichia coli [Courtois 2004]
- -78°C, 25% glycerol, less than 10% loss of activity after 6 months; Escherichia coli [Iwig 2004]

Crystal structure:
- hanging drop vapor diffusion method, using 2 M ammonium sulfate, 0.2M potassium sodium tartrate tetrahydrate and 0.1 M sodium citrate tribasic dehydrate, pH 5.6; Lactobacillus acidophilus [Ma 2019]

Cloning:
- expressed in Arabidopsis thaliana; Escherichia coli [Yu 2014]
- expressed in Escherichia coli BL21(DE3) cells; Lactobacillus acidophilus [Ma 2019]
- expressed in Escherichia coli Rosetta(DE3) cells; Helicobacter pylori [Jiang 2019]
- expressed in Escherichia coli strains YYC1273 and MG1655; Oenococcus oeni [Grandvalet 2008]
- expressed in Lactococcus lactis subsp. cremoris strain MG1363 and Escherichia coli BL21(DE3) cells; Oenococcus oeni [To 2015]
- expressed in Saccharomyces cerevisiae strain BY4741; Escherichia coli [Peng 2019]
- expressed in yeast and Nicotiana tabacum BY2 cells; Gossypium hirsutum [Yu 2011]
- fusion protein of an FAD-containing oxidase at the N-terminus and a methyltransferase at the C-terminus, expression in tobacco cells; Sterculia foetida [Bao 2002]
- His-tagged recombinant protein; Escherichia coli [Guangqi 2010]
- mutant enzyme G236E oĆs expressed in Escherichia coli BL21(DE3) cells; Escherichia coli [E 2013]
- overproduced as a His6-tagged protein; Escherichia coli [Courtois 2004]
- overproduction of the enzyme via multicopy cfa plasmids; Escherichia coli [Grogan 1984]
- recombinantly expressed in Escherichia coli; Escherichia coli [Guianvarch 2008]

Purification:
- Ni-NTA agarose column chromatography; Oenococcus oeni [To 2015]
- Ni-NTA column chromatography and Superdex S200 gel filtration; Lactobacillus acidophilus [Ma 2019]
- nickel-ion affinity column chromatography; Helicobacter pylori [Jiang 2019]
- partial; Clostridium butyricum, Escherichia coli [Chung 1964, Taylor 1979]
- recombinant His6-tagged protein; Escherichia coli [Courtois 2004]
- wild-type and six-histidine-tagged mutant enzymes H266A, Y317F, E239A, and E239Q; Escherichia coli [Courtois 2005]

Names used:
- C17:cyclopropane synthase; Pseudomonas putida [Munoz-Rojas 2006]
- Cfa; Lacticaseibacillus casei [Broadbent 2014]
- CFA synthase; Escherichia coli, Salmonella enterica, Oenococcus oeni, Sinorhizobium meliloti, Brucella abortus, Lactobacillus acidophilus [Iwig 2004, Kim 2005, Iwig 2005, Grandvalet 2008, Saborido Basconcillo 2009, Rosenthal 2008, Palacios-Chaves 2012, To 2015, Ma 2019]
- cfaB; Pseudomonas putida [Munoz-Rojas 2006]
- cfaB (gene encoding the major C17:cyclopropane synthase); Pseudomonas putida [Munoz-Rojas 2006]
- CFAS; Escherichia coli, Leishmania infantum, Leishmania mexicana, Helicobacter pylori, Lactobacillus acidophilus [Courtois 2004, Guianvarch 2008, Guangqi 2010, E 2013, Oyola 2012, Peng 2019, Xu 2018, Jiang 2019, Ma 2019]
- CPS; Escherichia coli [Yu 2014]
- CPS1 (isoform); Gossypium hirsutum [Yu 2011]
- CPS2 (isoform); Gossypium hirsutum [Yu 2011]
- CPS3 (isoform); Gossypium hirsutum [Yu 2011]
- cyclopropane fatty acid synthase; Escherichia coli, Oenococcus oeni, Limosilactobacillus reuteri, Brucella abortus, Lacticaseibacillus casei, Leishmania mexicana, Helicobacter pylori [Iwig 2004, Molitor 2003, Courtois 2004, Courtois 2005, Guianvarch 2008, Grandvalet 2008, Rosenthal 2008, Guangqi 2010, Jones 2011, Palacios-Chaves 2012, To 2015, E 2013, Broadbent 2014, Xu 2018, Jiang 2019]
- cyclopropane fatty acid synthetase; Leishmania infantum, Escherichia coli [Oyola 2012, Peng 2019]
- cyclopropane fatty acyl synthase; Sinorhizobium meliloti [Saborido Basconcillo 2009]
- cyclopropane synthase; Escherichia coli [Yu 2014]
- cyclopropane-fatty-acyl-phospholipid synthase; Escherichia coli, Lactobacillus acidophilus [E 2013, Ma 2019]
- HP0416; Helicobacter pylori [Jiang 2019]
- SfCPA-FAS; Sterculia foetida [Bao 2003]

References:
[Zalkin 1963] Zalkin, H.; Law, J.H.; Goldfine, H. Enzymic synthesis of cyclopropane fatty acids catalyzed by bacterial extracts (1963), J. Biol. Chem., 238, 1242-1248.
[Chung 1964] Chung, A.E.; Law, J.H. Cyclopropane fatty acid synthetase: partial purification and properties (1964), Biochemistry, 3, 967-974.
[Taylor 1981] Taylor, F.R.; Grogan, D.W.; Cronan, J.E. Cyclopropane fatty acid synthase from Escherichia coli (1981), Methods Enzymol., 71, 133-139.
[Wang 1992] Wang, A.Y.; Grogan, D.W.; Cronan, J.E. Cyclopropane fatty acid synthase of Escherichia coli: deduced amino acid sequence, purification, and studies of the enzyme active site (1992), Biochemistry, 31, 11020-11028.
[Grogan 1984] Grogan, D.W.; Cronan, J.E. Cloning and manipulation of the Escherichia coli cyclopropane fatty acid synthase gene: physiological aspects of enzyme overproduction (1984), J. Bacteriol., 158, 286-295.
[Taylor 1979] Taylor, F.R.; Cronan, J.E. Cyclopropane fatty acid synthase of Escherichia coli. Stabilization, purification, and interaction with phospholipid vesicles (1979), Biochemistry, 18, 3292-3300.
[Chang 2000] Chang, Y.Y.; Eichel, J.; Cronan, J.E., Jr. Metabolic instability of Escherichia coli cyclopropane fatty acid synthase is due to RpoH-dependent proteolysis (2000), J. Bacteriol., 182, 4288-4294.
[Bao 2002] Bao, X.; Katz, S.; Pollard, M.; Ohlrogge, J. Carbocyclic fatty acids in plants: biochemical and molecular genetic characterization of cyclopropane fatty acid synthesis of Sterculia foetida (2002), Proc. Natl. Acad. Sci. USA, 99, 7172-7177.
[Bao 2003] Bao, X.; Thelen, J.J.; Bonaventure, G.; Ohlrogge, J.B. Characterization of cyclopropane fatty acid synthase from Sterculia foetida (2003), J. Biol. Chem., 31, 1-36.
[Iwig 2004] Iwig, D.F.; Grippe, A.T.; McIntyre, T.A.; Booker, S.J. Isotope and elemental effects indicate a rate-limiting methyl transfer as the initial step in the reaction catalyzed by Escherichia coli cyclopropane fatty acid synthase (2004), Biochemistry, 43, 13510-13524.
[Molitor 2003] Molitor, E.J.; Paschal, B.M.; Liu, H.w. Cyclopropane fatty acid synthase from Escherichia coli: Enzyme purification and inhibition by vinylfluorine and epoxide-containing substrate analogues (2003), ChemBioChem, 4, 1352-1356.
[Courtois 2004] Courtois, F.; Guerard, C.; Thomas, X.; Ploux, O. Escherichia coli cyclopropane fatty acid synthase (2004), Eur. J. Biochem., 271, 4769-4778.
[Kim 2005] Kim, B.H.; Kim, S.; Kim, H.G.; Lee, J.; Lee, I.S.; Park, Y.K. The formation of cyclopropane fatty acids in Salmonella enterica serovar Typhimurium (2005), Microbiology, 151, 209-218.
[Munoz-Rojas 2006] Munoz-Rojas, J.; Bernal, P.; Duque, E.; Godoy, P.; Segura, A.; Ramos, J.L. Involvement of cyclopropane fatty acids in the response of Pseudomonas putida KT2440 to freeze-drying (2006), Appl. Environ. Microbiol., 72, 472-477.
[Courtois 2005] Courtois, F.; Ploux, O. Escherichia coli cyclopropane fatty acid synthase: is a bound bicarbonate ion the active-site base? (2005), Biochemistry, 44, 13583-13590.
[Iwig 2005] Iwig, D.F.; Uchida, A.; Stromberg, J.A.; Booker, S.J. The activity of Escherichia coli cyclopropane fatty acid synthase depends on the presence of bicarbonate (2005), J. Am. Chem. Soc., 127, 11612-11613.
[Guianvarch 2008] Guianvarch, D.; Guangqi E, D.; Drujon, T.; Rey, C.; Wang, Q.; Ploux, O. Identification of inhibitors of the E. coli cyclopropane fatty acid synthase from the screening of a chemical library: In vitro and in vivo studies (2008), Biochim. Biophys. Acta, 1784, 1652-1658.
[Grandvalet 2008] Grandvalet, C.; Assad-Garcia, J.S.; Chu-Ky, S.; Tollot, M.; Guzzo, J.; Gresti, J.; Tourdot-Marechal, R. Changes in membrane lipid composition in ethanol- and acid-adapted Oenococcus oeni cells: characterization of the cfa gene by heterologous complementation (2008), Microbiology, 154, 2611-2619.
[Saborido Basconcillo 2009] Saborido Basconcillo, L.; Zaheer, R.; Finan, T.M.; McCarry, B.E. Cyclopropane fatty acyl synthase in Sinorhizobium meliloti (2009), Microbiology, 155, 373-385.
[Rosenthal 2008] Rosenthal, A.Z.; Kim, Y.; Gralla, J.D. Regulation of transcription by acetate in Escherichia coli: in vivo and in vitro comparisons (2008), Mol. Microbiol., 68, 907-917.
[Guangqi 2010] Guangqi, E.; Lesage, D.; Ploux, O. Insight into the reaction mechanism of the Escherichia coli cyclopropane fatty acid synthase: isotope exchange and kinetic isotope effects (2010), Biochimie, 92, 1454-1457.
[Yu 2011] Yu, X.H.; Rawat, R.; Shanklin, J. Characterization and analysis of the cotton cyclopropane fatty acid synthase family and their contribution to cyclopropane fatty acid synthesis (2011), BMC Plant Biol., 11, 97.
[Jones 2011] Jones, S.E.; Whitehead, K.; Saulnier, D.; Thomas, C.M.; Versalovic, J.; Britton, R.A. Cyclopropane fatty acid synthase mutants of probiotic human-derived Lactobacillus reuteri are defective in TNF inhibition (2011), Gut Microbes, 2, 69-79.
[Palacios-Chaves 2012] Palacios-Chaves, L.; Zuniga-Ripa, A.; Gutierrez, A.; Gil-Ramirez, Y.; Conde-Alvarez, R.; Moriyon, I.; Iriarte, M. Identification and functional analysis of the cyclopropane fatty acid synthase of Brucella abortus (2012), Microbiology, 158, 1037-1044.
[To 2015] To, T.M.; Grandvalet, C.; Alexandre, H.; Tourdot-Marechal, R. Cyclopropane fatty acid synthase from Oenococcus oeni: expression in Lactococcus lactis subsp. cremoris and biochemical characterization (2015), Arch. Microbiol., 197, 1063-1074.
[E 2013] E, G.; Drujon, T.; Correia, I.; Ploux, O.; Guianvarch, D. An active site mutant of Escherichia coli cyclopropane fatty acid synthase forms new non-natural fatty acids providing insights on the mechanism of the enzymatic reaction (2013), Biochimie, 95, 2336-2344.
[Broadbent 2014] Broadbent, J.R.; Oberg, T.S.; Hughes, J.E.; Ward, R.E.; Brighton, C.; Welker, D.L.; Steele, J.L. Influence of polysorbate 80 and cyclopropane fatty acid synthase activity on lactic acid production by Lactobacillus casei ATCC 334 at low pH (2014), J. Ind. Microbiol. Biotechnol., 41, 545-553.
[Yu 2014] Yu, X.H.; Prakash, R.R.; Sweet, M.; Shanklin, J. Coexpressing Escherichia coli cyclopropane synthase with Sterculia foetida lysophosphatidic acid acyltransferase enhances cyclopropane fatty acid accumulation (2014), Plant Physiol., 164, 455-465.
[Oyola 2012] Oyola, S.O.; Evans, K.J.; Smith, T.K.; Smith, B.A.; Hilley, J.D.; Mottram, J.C.; Kaye, P.M.; Smith, D.F. Functional analysis of Leishmania cyclopropane fatty acid synthetase (2012), PLoS ONE, 7, e51300.
[Peng 2019] Peng, H.; He, L.; Haritos, V.S. Enhanced production of high-value cyclopropane fatty acid in yeast engineered for increased lipid synthesis and accumulation (2019), Biotechnol. J., 14, e1800487 .
[Xu 2018] Xu, W.; Mukherjee, S.; Ning, Y.; Hsu, F.F.; Zhang, K. Cyclopropane fatty acid synthesis affects cell shape and acid resistance in Leishmania mexicana (2018), Int. J. Parasitol., 48, 245-256 .
[Jiang 2019] Jiang, X.; Duan, Y.; Zhou, B.; Guo, Q.; Wang, H.; Hang, X.; Zeng, L.; Jia, J.; Bi, H. The cyclopropane fatty acid synthase mediates antibiotic resistance and gastric colonization of Helicobacter pylori (2019), J. Bacteriol., 201, e00374-19 .
[Ma 2019] Ma, Y.; Pan, C.; Wang, Q. Crystal structure of bacterial cyclopropane-fatty-acyl-phospholipid synthase with phospholipid (2019), J. Biochem., 166, 139-147 .